AZD3458
Type: synthetic organic

Targets:
- phosphatidylinositol-4,5-bisphosphate 3-kinase catalytic subunit alpha [PIK3CA] (inhibitor, inhibition; pIC50 5.1; human; PMID 29852070)
- phosphatidylinositol-4,5-bisphosphate 3-kinase catalytic subunit beta [PIK3CB] (inhibitor, inhibition; pIC50 4.5; human; PMID 29852070)
- phosphatidylinositol-4,5-bisphosphate 3-kinase catalytic subunit delta [PIK3CD] (inhibitor, inhibition; pIC50 6.5; human; PMID 29852070)
- phosphatidylinositol-4,5-bisphosphate 3-kinase catalytic subunit gamma [PIK3CG] (inhibitor, inhibition, selective; pIC50 9.1; human; PMID 29852070)